MNXR111326: R07733

Reaction: formononetin (MNXM1232) = ononin (MNXM733814)
Not balanced or not checked.
Compounds:
- formononetin (MNXM1232; chebi:77688), C16H11O4, charge -1, SMILES COC1=CC=C(C2=COC3=CC([O-])=CC=C3C2=O)C=C1
- ononin (MNXM733814; chebi:7775), C22H22O9, charge 0, SMILES COC1=CC=C(C2=COC3=CC(O[C@@H]4O[C@H](CO)[C@@H](O)[C@H](O)[C@H]4O)=CC=C3C2=O)C=C1

The same reaction in each source database:
- KEGG R07733: Ononin <=> Formononetin
- ModelSEED rxn07547 (R07733): Ononin = Formononetin
